A biochemical reaction

[Equation]
UDP-glucose + 4-Hydroxymandelonitrile <=> UDP + Taxiphyllin

[Compounds]
  UDP (C00015, C9H14N2O12P2)
  UDP-glucose (C00029, C15H24N2O17P2)
  4-Hydroxymandelonitrile (C00650, C8H7NO2)
  Taxiphyllin (C01855, C14H17NO7)

[Substrate-product pairs]
  UDP / UDP-glucose (RC00005)
  4-Hydroxymandelonitrile / Taxiphyllin (RC00397)

Name of this reaction: UDPglucose:4-hydroxymandelonitrile glucosyltransferase
KEGG reaction R02709

[Enzymes]
  hydroxymandelonitrile glucosyltransferase (EC 2.4.1.178)

[Cross-references]
  RHEA: 15964
